Pentose phosphate pathway in Mycobacterium tuberculosis (strain ATCC 25618 / H37Rv)

Class: Carbohydrate degradation

Member: Transketolase, gene tkt (Rv1449c), UniProt P9WG25, EC 2.2.1.1
  D-sedoheptulose 7-phosphate + D-glyceraldehyde 3-phosphate = aldehydo-D-ribose 5-phosphate + D-xylulose 5-phosphate [RHEA:10508] PMID:22645655, PMID:38767928
  Cofactors: Mg(2+), Ca(2+), Mn(2+), Co(2+), thiamine diphosphate
  Function: Catalyzes the reversible transfer of a two-carbon ketol group from sedoheptulose-7-phosphate to glyceraldehyde-3-phosphate, producing xylulose-5-phosphate and ribose-5-phosphate (PubMed:22645655, PubMed:38767928). Catalyzes the transfer of a two-carbon ketol group from a ketose donor to an aldose acceptor, via a covalent intermediate with the cofactor thiamine pyrophosphate (PubMed:22645655, PubMed:38767928).
  Evidence for the pathway: curator inference

Sub-pathway: D-ribose 5-phosphate from D-ribulose 5-phosphate (non-oxidative stage)
Step 1 of 1: Ribose-5-phosphate isomerase B, gene rpiB (Rv2465c), UniProt P9WKD7, EC 5.3.1.6
  aldehydo-D-ribose 5-phosphate = D-ribulose 5-phosphate [RHEA:14657] PMID:14687575, PMID:18640127
  Regulation: Weakly inhibited by phosphate and completely inhibited by iodoacetate.
  Function: Catalyzes the interconversion of ribulose-5-P and ribose-5-P. It has no isomerase activity towards D-allose 6-phosphate.
  Evidence for the pathway: curator inference (PMID:18640127)

Sub-pathway: D-glyceraldehyde 3-phosphate and beta-D-fructose 6-phosphate from D-ribose 5-phosphate and D-xylulose 5-phosphate (non-oxidative stage)
Step 2 of 3: Transaldolase, gene tal (Rv1448c), UniProt P9WG33, EC 2.2.1.2
  D-sedoheptulose 7-phosphate + D-glyceraldehyde 3-phosphate = D-erythrose 4-phosphate + beta-D-fructose 6-phosphate [RHEA:17053]
  Location: Cytoplasm
  Evidence for the pathway: by sequence model

Sub-pathway: D-ribulose 5-phosphate from D-glucose 6-phosphate (oxidative stage)
Step 1 of 3: Glucose-6-phosphate 1-dehydrogenase 1, gene zwf1 (Rv1121), UniProt P9WN71, EC 1.1.1.49
  D-glucose 6-phosphate + NADP(+) = 6-phospho-D-glucono-1,5-lactone + NADPH + H(+) [RHEA:15841]
  Function: Catalyzes the oxidation of glucose 6-phosphate to 6-phosphogluconolactone.
  Evidence for the pathway: by sequence model
Step 1 of 3: Glucose-6-phosphate 1-dehydrogenase 2, gene zwf2 (Rv1447c), UniProt P9WN73, EC 1.1.1.49
  D-glucose 6-phosphate + NADP(+) = 6-phospho-D-glucono-1,5-lactone + NADPH + H(+) [RHEA:15841]
  Function: Catalyzes the oxidation of glucose 6-phosphate to 6-phosphogluconolactone.
  Evidence for the pathway: by sequence model
Step 2 of 3: 6-phosphogluconolactonase, gene pgl (Rv1445c), UniProt P9WQP5, EC 3.1.1.31
  6-phospho-D-glucono-1,5-lactone + H2O = 6-phospho-D-gluconate + H(+) [RHEA:12556]
  Function: Hydrolysis of 6-phosphogluconolactone to 6-phosphogluconate.
